EC 6.3.2.30: cyanophycin synthase (L-arginine-adding) (BRENDA) (part 1 of 2)
Synonyms: Ava_0335, CGP synthetase, CphA, CphA1, CphA2, CphA49, CphANE1, cyanophycin synthetase, More, Tlr2170 protein
MetaCyc pathways: cyanophycin metabolism

Protein in Trichormus variabilis: cphA (O86109) [Ziegler 1998]; studied in [Berg 2000]; Ava_0335 (Q3MGC5) [Klemke 2016]
Reaction and mechanism in Trichormus variabilis: ATP + [L-Asp(4-L-Arg)]n-L-Asp + L-Arg = ADP + phosphate + [L-Asp(4-L-Arg)]n+1 (i.e. the first reaction of cyanophycin synthesis, the second reaction is catalysed by the enzyme's other active centre) [Ziegler 1998]; ATP + [L-Asp(4-L-Arg)]n-L-Asp + L-Arg = ADP + phosphate + [L-Asp(4-L-Arg)]n+1 (i.e. the first reaction of cyanophycin synthesis, the second reaction is catalysed by activity EC 6.3.2.29, sequence analysis suggests that cyanophycin synthase has two ATP binding sites corresponding to two active sites) [Berg 2000]
Natural substrates and products in Trichormus variabilis: ATP + [L-Asp(4-L-Arg)]n-L-Asp + L-Arg -> ADP + phosphate + [L-Asp(4-L-Arg)]n+1 (a small amount of cyanophycin is required as a primer; product: no formation of AMP, [L-Asp(4-L-Arg)]n-Asp is the substrate for the second reaction catalysed by cyanophycin synthase) [Berg 2000]
Substrates and products in Trichormus variabilis: ATP + [L-Asp(4-L-Arg)]n-L-Asp + L-Arg -> ADP + phosphate + [L-Asp(4-L-Arg)]n+1 (a small amount of cyanophycin is required as a primer; product: no formation of AMP, [L-Asp(4-L-Arg)]n-Asp is the substrate for the second reaction catalysed by cyanophycin synthase, EC 6.3.2.30) [Ziegler 1998]; ATP + [L-Asp(4-L-Arg)]n-L-Asp + L-Arg -> ADP + phosphate + [L-Asp(4-L-Arg)]n+1 (a short peptide is required as a primer, the primer peptide is elongated at its C-terminus) [Berg 2000]; L-aspartic acid + ATP -> poly-L-aspartic acid + ADP + phosphate [Berg 2000]; no product is formed if the peptide primer is blocked at the C-terminus or if L-arginine is solely supplied as substrate [Berg 2000]; ATP + [L-Asp(4-L-Arg)]n + alpha-L-Asp-L-Arg -> ADP + phosphate + [L-Asp(4-L-Arg)]n+1 [Klemke 2016]; ATP + [L-Asp(4-L-Arg)]n + beta-L-Asp-L-Arg -> ADP + phosphate + [L-Asp(4-L-Arg)]n+1 [Klemke 2016]; enzyme is specific for the dipeptide beta-aspartyl-arginine and ATP as substrates. To incorporate 1 mol beta-aspartyl-arginine into cyanophycin, the hydrolysis of about 1 mol ATP is required. No substrates: beta-aspartyl-lysine, alpha-aspartyl-glycine, beta-aspartyl-glycine, alpha-aspartyl-leucine, beta-aspartyl-leucine, beta-aspartyl-alanine, beta-aspartyl-phenylalanine, alpha-glutamyl-leucine, alpha-alanyl-glycine, L-aspartate, L-arginine [Klemke 2016]
Metals and ions in Trichormus variabilis: Mg2+ (as Mg-ATP) [Ziegler 1998]; K+ (presence of potassium ions is essential for enzymic activity) [Klemke 2016]
Activators (+) in Trichormus variabilis: K+ [Ziegler 1998]; Mg2+ [Ziegler 1998]; sulfhydryl reagents [Ziegler 1998]
Specific activity in Trichormus variabilis: 0.00221 µmol/min/mg (at pH 8.2 and 28°C) [Ziegler 1998]
Function in Trichormus variabilis: physiological function (a CphA2 disruption mutant shows impaired growth under high-light conditions and nitrogen deprivation, suggesting that CphA2 plays an important role in nitrogen metabolism under N2-fixing conditions. The mutant has fewer cyanophycin granules, but no alteration in the distribution of granules in its cells is observed) [Klemke 2016]
Subunits in Trichormus variabilis: dimer (2 * 100000, SDS-PAGE) [Ziegler 1998]; trimer (or tetramer, 3 or 4 x * 75000, SDS-PAGE, recombinant protein including His-tag) [Klemke 2016]
Molecular weight in Trichormus variabilis: 100000 Da (2 * 100000, SDS-PAGE) [Ziegler 1998]; 230000 Da (gel filtration) [Ziegler 1998]; 265000 Da (gel filtration, untagged protein) [Klemke 2016]
Thermal stability in Trichormus variabilis: purified enzyme is unstable at both 0°C and -70°C [Ziegler 1998]
Stability in Trichormus variabilis: purified enzyme is unstable at both 0°C and -70°C [Ziegler 1998]
Cloning in Trichormus variabilis: expression in Escherichia coli DH5alpha [Ziegler 1998]; expression in Escherichia coli BL21(DE3) [Berg 2000]
Purification in Trichormus variabilis: dye-ligand, gel filtration and ion-exchange chromatography, enriched about 4500fold [Ziegler 1998]
Names used in Trichormus variabilis: cyanophycin synthetase [Ziegler 1998, Berg 2000]; CphA [Berg 2000]; Ava_0335 [Klemke 2016]; CphA2 [Klemke 2016]

Protein in Synechocystis sp.: studied in [Diniz 2006, Kolodny 2006]; strain PCC 6308, gene cphA6308 [Steinle 2008, Steinle 2010]; cphA (P56947) (cf. EC 6.3.2.29) [Kroll 2011, Wiefel 2011]; cphA (P73833) (gene cphA6803) [Meussen 2012]
Natural substrates and products in Synechocystis sp.: ATP + [L-Asp(4-L-Arg)]n-L-Asp + L-Arg -> ADP + phosphate + [L-Asp(4-L-Arg)]n+1 [Steinle 2008, Steinle 2010, Meussen 2012]
Cofactors in Synechocystis sp.: ATP [Steinle 2008, Steinle 2010, Meussen 2012]
Metals and ions in Synechocystis sp.: Mg2+ [Steinle 2008, Steinle 2010]
Specific activity in Synechocystis sp.: 2.01 µmol/min/mg (wild-type enzyme) [Steinle 2010]; 3.2 µmol/min/mg (mutant CphA6308DELTA1) [Steinle 2010]; 4.17 µmol/min/mg (mutant CphA6308DELTA1/C595S) [Steinle 2010]; 4.95 µmol/min/mg (mutant C595S) [Steinle 2010]
Source tissue in Synechocystis sp.: pH 6.0 and 26°C are optimal for recombinant for CGP synthesis [Steinle 2010]
Variants in Synechocystis sp.: C595S (site-directed mutagenesis, the mutant shows a 2.5fold increased catalytic activity compared to the wild-type enzyme) [Steinle 2010]; construction of deletion mutants CphA6308DELTA1, CphA6308DELTA2, and CphA6308DELTA3, which are truncated by one, two, or three amino acid(s), respectively, at the C-terminus, and a combination of the deletion mutation with point mutation C595S, mutants CphA6308DELTA1 and CphA6308DELTA1/C595S show increased catalytic activity compared to the wild-type enzyme, while mutants CphA6308DELTA2 and CphA6308DELTA3 show similar or reduced CphA enzyme activity in comparison to wild-type CphA6308 [Steinle 2010]; C595S (enhanced catalytic activity) [Kroll 2011]
Subunits in Synechocystis sp.: x * 100000, recombinant His6-tagged wild-type enzyme, SDS-PAGE, x * 98230, His6-tagged wild-type enzyme, sequence calcualtion [Steinle 2010]
Molecular weight in Synechocystis sp.: 98230 Da (x * 100000, recombinant His6-tagged wild-type enzyme, SDS-PAGE, x * 98230, His6-tagged wild-type enzyme, sequence calcualtion) [Steinle 2010]; 100000 Da (x * 100000, recombinant His6-tagged wild-type enzyme, SDS-PAGE, x * 98230, His6-tagged wild-type enzyme, sequence calcualtion) [Steinle 2010]
pH optimum in Synechocystis sp.: 6 (recombinant enzyme in Pichia pastoris strain GS115) [Steinle 2010]; 7.5 (assay at) [Meussen 2012]
Temperature optimum in Synechocystis sp.: 26 °C (recombinant enzyme in Pichia pastoris strain GS115) [Steinle 2010]
Cloning in Synechocystis sp.: gene cphA6308, functional expression in Saccharomyces cerevisiae strains G175 and BY4741, which is much more efficient with the copper ion-inducible CUP1 promoter instead of the GAL1 promoter, the yeast strains produce water-soluble and water-insoluble cyanophycin polymer. Growth of transgenic yeasts in the presence of 15 mM lysine results in an incorporation of up to 10 mol% of lysine into cyanophycin, overview. Subcloning in Escherichia coli strain XL1-Blue [Steinle 2008]; gene cphA6308, expression in Pichia pastoris and Escherichia coli from expression vectors pPICHOLI-C with the copper-inducible CUP1 promoter and pPICHOLI-3 with the methanol-inducible AOX1 promoter. Stabilization of the expression plasmid, the his4 gene from Saccharomyces cerevisiae is introduced and the expression is made in the His auxotrophic Pichia pastoris strain GS115. Recombinant polymer production by wild-type and mutant enzymes and product compositions, overview [Steinle 2010]; expression in Pseudomonas putida ATCC 4359 [Wiefel 2011]; gene cphA6803, enzyme expression in auxotrophic mutant Rhizopus oryzae strain M16 under control of the pyruvate decarboxylase promoter and terminator elements of Rhizopus oryzae by biolistic transformation method [Meussen 2012]
Purification in Synechocystis sp.: recombinant His6-tagged wild-type and mutant enzymes by His affinity chromatography [Steinle 2010]
Application in Synechocystis sp.: synthesis (synthesis of cyanophycin using an anabolism-based media-dependent plasmid addiction system to enhance plasmid stability, and a process based on a modified mineral salts medium yielding a cyanophycin content of 42% w/w at the maximum without the addition of amino acids to the medium. This plasmid addiction system is based on different lysine biosynthesis pathways and consists of a knockout of the chromosomal dapE that disrupts the native succinylase pathway in Escherichia coli and the complementation by the plasmid-encoded artificial aminotransferase pathway mediated by the dapL gene from Synechocystis sp. PCC 6308, which allows the synthesis of the essential lysine precursor L,L-2,6-diaminopimelate. This plasmid also harbors an engineered cyanophycin synthetase gene responsible for cyanophycin production.Cultivation experiments reveal an at least 4.5fold enhanced production of cyanophycin in comparison to control cultivations) [Kroll 2011]; synthesis expression of the cyanophycin synthetase of Synechocystis sp. PCC 6308 in Pseudomonas putida ATCC 4359 using an optimised medium for cultivation, results in synthesis of insoluble cyanophycin up to 14.7 w/w and soluble cyanophycin amounting up to 28.7 w/w of the cell dry matter. The soluble CGP is composed of 50.4 mol% aspartic acid, 32.7 mol% arginine, 8.7 mol% citrulline and 8.3 mol% lysine. The insoluble cyanophycin contains less than 1 mol% of citrulline. Using a mineral salt medium with 1.25 or 2% w/v sodium succinate, respectively, plus 23.7 mM L-arginine, the cells synthesise insoluble cyanophycin amounting up to 25% to 29% of the CDM with only a very low citrulline content Synechocystis sp. [Wiefel 2011]
Names used in Synechocystis sp.: CGP synthetase [Diniz 2006, Steinle 2010]; CphA [Steinle 2008]; cyanophycin synthetase [Steinle 2008, Steinle 2010, Meussen 2012]; cf. EC 6.3.2.29 [Steinle 2008]
Organism in Synechocystis sp.: strain PCC 6308 [Kolodny 2006]

Protein in Thermosynechococcus vestitus: gene cphA [Arai 2008, Huehns 2009]; studied in [Huehns 2008, Nausch 2016]
Natural substrates and products in Thermosynechococcus vestitus: ATP + [L-Asp(4-L-Arg)]n-L-Asp + L-Arg -> ADP + phosphate + [L-Asp(4-L-Arg)]n+1 [Arai 2008]; CphA requires L-Asp, L-Arg, ATP, Mg2+, and low-molecular mass cyanophycin as a primer for cyanophycin synthesis and catalyzes the elongation of a low-molecular mass cyanophycin, overview [Arai 2008]
Substrates and products in Thermosynechococcus vestitus: ATP + [L-Asp(4-L-Arg)]n-L-Asp + L-Arg -> ADP + phosphate + [L-Asp(4-L-Arg)]n+1 (primer and product analysis using recombinantly expressed Tlr2170 protein, overview) [Arai 2008]; the enzyme catalyzes the two-step reaction performing reactions of EC 6.3.2.30 and EC 6.3.2.29. Recombinant Tlr2170 protein catalyzes in vitro cyanophycin synthesis in the absence of a primer. The Tlr2170 protein shows strict substrate specificity toward L-Asp and L-Arg [Arai 2008]
Cofactors in Thermosynechococcus vestitus: ATP [Arai 2008]
Metals and ions in Thermosynechococcus vestitus: KCl (activates) [Arai 2008]; Mg2+ (Mg2+ or Mn2+ are required) [Arai 2008]; Mn2+ (Mg2+ or Mn2+ are required) [Arai 2008]
Activators (+) in Thermosynechococcus vestitus: no activation by DTT [Arai 2008]
Function in Thermosynechococcus vestitus: physiological function (expression in commercial Nicotiana tabacum cultivars Badischer Geudertheimer (BG) and Virginia Golta (VG). Both in F1 hybrids (max. 9.4% CP/DW) and T0 transformants (max. 8.8% CP/DW), a substantial increase in cyanophycin content is achieved in leaf tissue. In BG, cyanophycin yields are homogenous and there is no substantial difference in the variation of the cyanophycin content between primary transformants (T0), clones of T0 individuals, T1 siblings and F1 siblings of hybrids) [Nausch 2016]
Source tissue in Thermosynechococcus vestitus: potato tuber-specific expression of gene cphA [Huehns 2009]
Variants in Thermosynechococcus vestitus: generation of transgenic Solanum tuberosum plants that recombinantly produce the bacterial enzyme by tuber-specific expression. The mutant plants show increased cyanophycin contents, and the tuber-specific expression minimizes the phenotypic abnormalities of the sprout caused by cyanophycin accumulation, phenotypes,overview [Huehns 2009]
Subunits in Thermosynechococcus vestitus: tetramer (4 * 100000, SDS-PAGE) [Arai 2008]
Molecular weight in Thermosynechococcus vestitus: 100000 Da (4 * 100000, SDS-PAGE) [Arai 2008]; 400000 Da (the molecular mass of cyanophycin increases with increasing reaction temperature) [Arai 2008]
pH optimum in Thermosynechococcus vestitus: 9 [Arai 2008]
Temperature optimum in Thermosynechococcus vestitus: 30 °C (assay at) [Arai 2008]
Temperature range in Thermosynechococcus vestitus: 30-70 °C [Arai 2008]
Thermal stability in Thermosynechococcus vestitus: 50 °C (purified recombinant Tlr2170 protein retains 80% activity after a 60 min incubation at 50°C) [Arai 2008]; 70 °C (purified recombinant Tlr2170, inactivation) [Arai 2008]
Cloning in Thermosynechococcus vestitus: gene cphA, DNA and amino acid sequence determination and analysis, phylogenetic analysis, functional overexpression of His-tagged Tlr2170 in Escherichia coli BL21(DE3) [Arai 2008]; functional expression in Nicotiana tabacum var. Petit Havana SRI targeted to the chloroplasts using the CaMV 35S promoter and a translocation pathway signal sequence, the phenotypic abnormalities are reduced by this way, cyanophycin accumulation in chloroplasts, overview [Huehns 2008]; gene cphA, expression in Solanum tuberosum tubers under control of the tuber-specific class 1 promoter B33 directed to tuber cytosol or to tuber plastids leading to cyanophycin accumulation in the tubers [Huehns 2009]
Purification in Thermosynechococcus vestitus: recombinant His-tagged enzyme by nickel affinity chromatography and gel filtration [Arai 2008]
Application in Thermosynechococcus vestitus: synthesis (production of biodegradable polymers that can be used to substitute petrochemical compounds in commercial products by the recombinant enzyme in transgenic plants) [Huehns 2009]; synthesis (restriction of cyanophycin accumulation to the potato tubers by using the cyanophycin synthetase gene from Thermosynechococcus elongatus BP-1, under the control of the tuber-specific class 1 promoter. Tuber-specific cytosolic expression by pB33-cphATe as well as tuber-specific plastidic expression by pB33-PsbYcphATe results in significant polymer accumulation solely in the tubers. In plants transformed with pB33-cphATe, both cyanophycin synthetase and cyanophycin are detected in the cytoplasm leading to an increase up to 2.3% cyanophycin of dry weight and resulting in small and deformed tubers. In B33-PsbY-cphATe tubers, cyanophycin synthetase and cyanophycin are exclusively found in amyloplasts leading to a cyanophycin accumulation up to 7.5% of dry weight. These tubers are normal in size, some clones show reduced tuber yield and sometimes exhibit brown sunken staining starting at tubers navel. During a storage period over of 32 weeks of one selected clone, the cyanophycin content was stable in B33-PsbYcphATe tubers but the stress symptoms increased. Nitrogen fertilization in the greenhouse does not lead not to an increased cyanophycin yield, slightly reduced protein content, decreased starch content, and changes in the amounts of bound and free arginine and aspartate) [Huehns 2009]
Names used in Thermosynechococcus vestitus: CphA [Arai 2008, Nausch 2016]; cyanophycin synthetase [Arai 2008, Huehns 2008]; cf. EC 6.3.2.29 [Arai 2008]; Tlr2170 protein [Arai 2008]

Protein in Nostoc ellipsosporum: cphA (Q0H8A5) (transposon-induced argL mutant NE1) [Hai 2006]; studied in [Hai 2008]
Natural substrates and products in Nostoc ellipsosporum: ATP + [L-Asp(4-L-Arg)]n-L-Asp + L-Arg -> ADP + phosphate + [L-Asp(4-L-Arg)]n+1 [Hai 2008]
Substrates and products in Nostoc ellipsosporum: ATP + [L-Asp(4-L-Arg)]n-L-Asp + L-Arg -> [L-Asp(4-L-Arg)]n+1 + ADP + phosphate (L-Lys cannot replace L-Arg in reaction with CphANE1 or CphANE1del96) [Hai 2006]; ATP + [L-Asp(4-L-Arg)]n-L-Asp + L-Arg -> ADP + phosphate + [L-Asp(4-L-Arg)]n+1 (role of the C-terminal region of CphANE1, Glu856 is critical for CphANE1 catalytic activity, overview) [Hai 2008]; the enzyme catalyzes the two-step reaction performing reactions of EC 6.3.2.30 and EC 6.3.2.29 [Hai 2008]
Cofactors in Nostoc ellipsosporum: ATP [Hai 2008]
Metals and ions in Nostoc ellipsosporum: Mg2+ [Hai 2008]
Specific activity in Nostoc ellipsosporum: activities of recombinant truncation mutant enzymes, overview [Hai 2008]; 17.5 µmol/min/mg (purified recombinant wild-type enzyme at 50°C) [Hai 2008]
Variants in Nostoc ellipsosporum: two truncated CphAs, lacking 31 (CphANE1del96) or 59 (CphANE1del180) amino acids of the C-terminal region, are derived from cphANE1 by deleting 96 or 180 bp from its 3' region through the introduction of stop codons. In comparison to the wild-type gene, cphANE1del96 conferrs about 2.1-2.2fold higher enzyme activity on Escherichia coli. These cells accumulate about twofold more cyanophycin than cells expressing the wild-type gene [Hai 2006]; E856A (site-directed mutagenesis, inactive mutant) [Hai 2008]; E856V (site-directed mutagenesis, inactive mutant) [Hai 2008]; construction of truncation mutant CphANE1-C45, which lacks up to 45 amino acids at its C-terminus, the mutant retains full enzymatic activity and produced polymers, however, the removal of one additional amino acid, Glu856, results in complete inactivation of CphANE1-C46, phenotype, overview. Removal of the sequence Leu867-Leu870 results in dramatically decreased thermostability [Hai 2008]
Subunits in Nostoc ellipsosporum: dimer (wild-type and truncation mutant CphANE1-C45) [Hai 2008]
Molecular weight in Nostoc ellipsosporum: 210000 Da (gel filtration, recombinant wild-type enzyme) [Hai 2008]
Temperature optimum in Nostoc ellipsosporum: 40 °C [Hai 2008]
Thermal stability in Nostoc ellipsosporum: the predicted alpha-helical region that ranges from Val858 to Leu870 is important for the thermostability of the enzyme [Hai 2008]
Cloning in Nostoc ellipsosporum: engineered cyanophycin synthetase (CphA) from Nostoc ellipsosporum confers enhanced CphA activity and cyanophycin accumulation to Escherichia coli [Hai 2006]; gene cphA, subcloning and expression of His-tagged wild-type and mutant enzymes in Escherichia coli strains DH5alpha and BL21(DE3) [Hai 2008]
Purification in Nostoc ellipsosporum: recombinant His-tagged wild-type and mutant enzymes from Escherichia coli strain BL21(DE3) by nickel affinity chromatography and gel filtration [Hai 2008]
Names used in Nostoc ellipsosporum: CphANE1 [Hai 2006]; CphA [Hai 2008]; cyanophycin synthetase [Hai 2008]; cf. EC 6.3.2.29 [Hai 2008]

Protein in uncultured bacterium: M9UYB0 (gene cphA49 from deep-sea sediment metagenomic library) [Du 2013]
Natural substrates and products in uncultured bacterium: ATP + [L-Asp(4-L-Arg)]n-L-Asp + L-Arg -> ADP + phosphate + [L-Asp(4-L-Arg)]n+1 [Du 2013]; cyanophycin synthetase catalyzes the synthesis of cyanophycin by ATP-dependent polymerization of L-Asp and L-Arg. In vitro, the activity of CphA generally depends on the presence of L-Asp, L-Arg, ATP, Mg2+, K+, sulfhydryl compound, and cyanophycin as primers [Du 2013]
Substrates and products in uncultured bacterium: the recombinant CphA49 exhibits strict primer dependency and broad substrate specificities. L-Lys and L-Glu can substitute for L-Arg, but with very low catalytic activity. No activity with L-Arg and L-citrulline, L-Arg and L-ornithine, L-Asp and L-citrulline, and L-Asp and L-ornithine [Du 2013]
Cofactors in uncultured bacterium: ATP [Du 2013]
Metals and ions in uncultured bacterium: K+ (required) [Du 2013]; Mg2+ (required) [Du 2013]
Activators (+) in uncultured bacterium: the enzyme requires a sulfhydryl component [Du 2013]
Function in uncultured bacterium: evolution (cyanophycin synthetase CphA49 belongs to NOR5 clade of Gammaproteobacteria enzymes) [Du 2013]
Localisation in uncultured bacterium: cytoplasm (cyanophycin is deposited in the cytoplasm as membraneless granules) [Du 2013]
Subunits in uncultured bacterium: x * 98000, about, sequence calculation, x * 100000, recombinant His-tagged enzyme, SDS-PAGE [Du 2013]
Molecular weight in uncultured bacterium: 98000 Da (x * 98000, about, sequence calculation, x * 100000, recombinant His-tagged enzyme, SDS-PAGE) [Du 2013]; 100000 Da (x * 98000, about, sequence calculation, x * 100000, recombinant His-tagged enzyme, SDS-PAGE) [Du 2013]
pH optimum in uncultured bacterium: 9 (recombinant enzyme) [Du 2013]
pH range in uncultured bacterium: 7-11 (activity range, high activity at a pH range of pH 8.0 to pH 10.5, recombinant enzyme, profile overview) [Du 2013]
Temperature optimum in uncultured bacterium: 40 °C (recombinant enzyme) [Du 2013]
Temperature range in uncultured bacterium: 10-70 °C (activity range, profile overview) [Du 2013]
Thermal stability in uncultured bacterium: 40 °C (purified recombinant enzyme, stable up to) [Du 2013]; 50 °C (purified recombinant enzyme, 60 min, over 8% activity remaining) [Du 2013]; 70 °C (purified recombinant enzyme, 15 min, inactivation) [Du 2013]
Cloning in uncultured bacterium: gene cphA49 cloned from deep-sea sediment metagenomic library with degenerated primers, amplified from the fss49 fosmid by PCR, DNA and amino acid sequence determination and analysis, functional expression of His-tagged cphA49 in Escherichia coli strain BL21(DE3), phylogenetic tree, subcloning in Escherichia coli strain DH5alpha [Du 2013]
Purification in uncultured bacterium: recombinant His-tagged CphA49 from Escherichia coli strain BL21(DE3) by nickel affinity chromatography, dialysis, and ultrafiltration [Du 2013]
Names used in uncultured bacterium: CphA [Du 2013]; CphA49 [Du 2013]; cyanophycin synthetase [Du 2013]

Protein in Synechocystis sp. PCC 6803: cphA (P73833) [Aboulmagd 2001]
Reaction and mechanism in Synechocystis sp. PCC 6803: ATP + [L-Asp(4-L-Arg)]n-L-Asp + L-Arg = ADP + phosphate + [L-Asp(4-L-Arg)]n+1 (i.e. the first reaction of cyanophycin synthesis, the second reaction is catalysed by the enzyme's other active centre) [Aboulmagd 2001, Aboulmagd 2000]
Substrates and products in Synechocystis sp. PCC 6803: ATP + [L-Asp(4-L-Arg)]n-L-Asp + L-Arg -> ADP + phosphate + [L-Asp(4-L-Arg)]n+1 (normal assay conditions) [Aboulmagd 2001]; L-aspartic acid + ATP -> poly-L-aspartic acid + ADP + phosphate [Aboulmagd 2001]; no activity without L-aspartic acid, L-glutamic acid cannot substitute for L-aspartic acid [Aboulmagd 2001]; ATP + [L-Asp(4-L-Arg)]n-L-Asp + L-Arg -> ADP + phosphate + [L-Asp(4-L-Arg)]n+1 (a small amount of cyanophycin is required as a primer; product: no formation of AMP, [L-Asp(3-L-Arg)]n-Asp is the substrate for the second reaction catalysed by cyanophycin synthase) [Aboulmagd 2000]
Metals and ions in Synechocystis sp. PCC 6803: Mg2+ [Aboulmagd 2001]
KM in Synechocystis sp. PCC 6803: 0.2 mM for ATP (28°C, pH 8.2) [Aboulmagd 2001]; 0.45 mM for L-aspartic acid (28°C, pH 8.2) [Aboulmagd 2001]
Specific activity in Synechocystis sp. PCC 6803: 0.238 µmol/min/mg (after 72fold purification, 28°C, pH 8.2) [Aboulmagd 2001]
Subunits in Synechocystis sp. PCC 6803: dimer (2 * 90000, SDS-PAGE) [Aboulmagd 2001]
Molecular weight in Synechocystis sp. PCC 6803: 90000 Da (2 * 90000, SDS-PAGE) [Aboulmagd 2001]; 240000 Da (gel filtration) [Aboulmagd 2001]
pH optimum in Synechocystis sp. PCC 6803: 8.2 (Tris buffer) [Aboulmagd 2001]
pH range in Synechocystis sp. PCC 6803: 6.2-9.7 [Aboulmagd 2001]
Temperature optimum in Synechocystis sp. PCC 6803: 50 °C (enzyme becomes inactive after 30 min incubation at this temperature) [Aboulmagd 2001]
Thermal stability in Synechocystis sp. PCC 6803: 28 °C (still active after 30 min incubation) [Aboulmagd 2001]
Cloning in Synechocystis sp. PCC 6803: expression in Escherichia coli TOP10 cells [Aboulmagd 2001, Aboulmagd 2000]
Purification in Synechocystis sp. PCC 6803: from Synechocystis and from recombinant Escherichia coli cells [Aboulmagd 2001, Aboulmagd 2000]
Names used in Synechocystis sp. PCC 6803: CphA [Aboulmagd 2001, Aboulmagd 2000]; cyanophycin synthetase [Aboulmagd 2001, Aboulmagd 2000]

Protein in Anabaena sp.: studied in [Koop 2007, Diniz 2006, Abd-El-Karem 2011]; cphA (P58572) (gene cphA7120) [Meussen 2012]; cphA (P58572) (gene cphA1) [Burnat 2014]
Natural substrates and products in Anabaena sp.: ATP + [L-Asp(4-L-Arg)]n-L-Asp + L-Arg -> ADP + phosphate + [L-Asp(4-L-Arg)]n+1 [Meussen 2012, Burnat 2014]
Cofactors in Anabaena sp.: ATP [Meussen 2012, Burnat 2014]
Metals and ions in Anabaena sp.: Mg2+ [Burnat 2014]
Function in Anabaena sp.: malfunction (heterocysts isolated from a mutant of gene cphA1, which encodes the main cyanophycin synthetase in Anabaena, produces the dipeptide only at low rates) [Burnat 2014]; metabolism (the deletion mutant of gene all3922, encoding isoaspartyl dipeptidase, in the model heterocyst-formingcyanobacterium Anabaena sp. strain PCC 7120 leads to accumulation of cyanophycin and beta-aspartyl-arginine, and is impaired specifically in diazotrophic growth) [Burnat 2014]; physiological function (heterocysts conspicuously accumulate polar granules made of cyanophycin, which is synthesized by cyanophycin synthetase. Heterocysts provide the vegetative cells with fixed nitrogen. The nitrogen-rich molecule beta-aspartyl-arginine is a nitrogen vehicle in the unique multicellular system represented by the heterocyst-forming cyanobacteria. Production of the dipeptide by isolated heterocysts is essentially dependent on cyanophycin,) [Burnat 2014]
Source tissue in Anabaena sp.: heterocyst (high level) [Burnat 2014]
pH optimum in Anabaena sp.: 7.5 (assay at) [Meussen 2012]
Cloning in Anabaena sp.: expression in the wild-type Sinorhizobium meliloti 1021 and in a phbC-negative mutant [Abd-El-Karem 2011]; gene cphA7120, enzyme expression in auxotrophic mutant Rhizopus oryzae strain M16 under control of the pyruvate decarboxylase promoter and terminator elements of Rhizopus oryzae by biolistic transformation method [Meussen 2012]
Application in Anabaena sp.: synthesis (expression of cyanophycin synthase in wild-type Sinorhizobium meliloti 1021 and in a phbC-negative mutant. Yeast mannitol broth yields the highest cyanophycin contents in both Sinorhizobium meliloti 1021 strains. Supplying the medium with isopropyl-beta-D-thiogalactopyranoside, aspartic acid, and arginine enhances cyanophycin contents about 2.5- and 2.8fold. Varying the nitrogen-to-carbon ratio in the medium enhanced the cyanophycin content further to 43.8% w/w of cell dry weight. Cyanophycin from the Sinorhizobium meliloti strains consists of equimolar amounts of aspartic acid and arginine and contains no other amino acids even if the medium is supplemented with glutamic acid, citrulline, ornithine, or lysine. Cyanophycin isolated from Sinorhizobium meliloti exhibits average molecular weights between 20 and 25 kDa. Cyanophycin isolated after expression in Escherichia coli S17-1 exhibits average molecular weight between 22 and 30 kDa. Co-expression of cyanophycinase from Anabaena sp. PCC7120 encoded by cphB17120 in cphA17120-positive Escherichia coli S17-1, Sinorhizobium meliloti 1021, and its phbC-negative mutant gives cyanophycinase activities in crude extracts, and no CGP granules occur) [Abd-El-Karem 2011]
Names used in Anabaena sp.: CGP synthetase [Diniz 2006]; cyanophycin synthetase [Meussen 2012, Burnat 2014]
Organism in Anabaena sp.: strain PCC 7120. Recombinantly expressed in Ralstonia eutropha [Koop 2007]

References:
[Aboulmagd 2001] Aboulmagd, E.; Oppermann-Sanio, F.B.; Steinbüchel, A. Purification of Synechocystis sp. strain PCC6308 cyanophycin synthetase and its characterization with respect to substrate and primer specificity (2001), Appl. Environ. Microbiol., 67, 2176-2182.
[Aboulmagd 2000] Aboulmagd, E.; Oppermann-Sanio, F.B.; Steinbüchel, A. Molecular characterization of the cyanophycin synthetase from Synechocystis sp. strain PCC6308 (2000), Arch. Microbiol., 174, 297-306.
[Ziegler 1998] Ziegler, K.; Diener, A.; Herpin, C.; Richter, R.; Deutzmann, R.; Lockau, W. Molecular characterization of cyanophycin synthetase, the enzyme catalyzing the biosynthesis of the cyanobacterial reserve material multi-L-poly-L-aspartate (cyanophycin) (1998), Eur. J. Biochem., 254, 154-159.
[Berg 2000] Berg, H.; Ziegler, K.; Piotukh, K.; Baier, K.; Lockau, W.; Volkmer-Engert, R. Biosynthesis of the cyanobacterial reserve polymer multi-L-arginyl-poly-L-aspartic acid (cyanophycin) (2000), Eur. J. Biochem., 267, 5561-5570.
[Hai 2006] Hai, T.; Frey, K.M.; Steinbuechel, A. Engineered cyanophycin synthetase (CphA) from Nostoc ellipsosporum confers enhanced CphA activity and cyanophycin accumulation to Escherichia coli (2006), Appl. Environ. Microbiol., 72, 7652-7660.
[Koop 2007] Koop, A.; Voss, I.; Thesing, A.; Kohl, H.; Reichelt, R.; Steinbuechel, A. Identification and localization of cyanophycin in bacteria cells via imaging of the nitrogen distribution using energy-filtering transmission electron microscopy (2007), Biomacromolecules, 8, 2675-2683.
[Diniz 2006] Diniz, S.C.; Voss, I.; Steinbuechel, A. Optimization of cyanophycin production in recombinant strains of Pseudomonas putida and Ralstonia eutropha employing elementary mode analysis and statistical experimental design (2006), Biotechnol. Bioeng., 93, 698-717.
[Kolodny 2006] Kolodny, N.H.; Bauer, D.; Bryce, K.; Klucevsek, K.; Lane, A.; Medeiros, L.; Mercer, W.; Moin, S.; Park, D.; Petersen, J.; Wright, J.; Yuen, C.; Wolfson, A.J.; Allen, M.M. Effect of nitrogen source on cyanophycin synthesis in Synechocystis sp. strain PCC 6308 (2006), J. Bacteriol., 188, 934-940.
[Steinle 2008] Steinle, A.; Oppermann-Sanio, F.B.; Reichelt, R.; Steinbuechel, A. Synthesis and accumulation of cyanophycin in transgenic strains of Saccharomyces cerevisiae (2008), Appl. Environ. Microbiol., 74, 3410-3418.
[Arai 2008] Arai, T.; Kino, K. A cyanophycin synthetase from Thermosynechococcus elongatus BP-1 catalyzes primer-independent cyanophycin synthesis (2008), Appl. Microbiol. Biotechnol., 81, 69-78.
[Hai 2008] Hai, T.; Lee, J.S.; Kim, T.J.; Suh, J.W. The role of the C-terminal region of cyanophycin synthetase from Nostoc ellipsosporum NE1 in its enzymatic activity and thermostability: A key function of Glu(856) (2008), Biochim. Biophys. Acta, 1794, 42-49.
[Huehns 2008] Huehns, M.; Neumann, K.; Hausmann, T.; Ziegler, K.; Klemke, F.; Kahmann,.; Staiger, D.; Lockau, W.; Pistorius, E.K.; Broer, I. Plastid targeting strategies for cyanophycin synthetase to achieve high-level polymer accumulation in Nicotiana tabacum (2008), Plant Biotechnol. J., 6, 321-336.
[Steinle 2010] Steinle, A.; Witthoff, S.; Krause, J.P.; Steinbuechel, A. Establishment of cyanophycin biosynthesis in Pichia pastoris and optimization by use of engineered cyanophycin synthetases (2010), Appl. Environ. Microbiol., 76, 1062-1070.
[Huehns 2009] Huehns, M.; Neumann, K.; Hausmann, T.; Klemke, F.; Lockau, W.; Kahmann, U.; Kopertekh, L.; Staiger, D.; Pistorius, E.K.; Reuther, J.; Waldvogel, E.; Wohlleben, W.; Effmert, M.; Junghans, H.; Neubauer, K.; Kragl, U.; Schmidt, K.; Schmidtke, J.; Broer, I. Tuber-specific cphA expression to enhance cyanophycin production in potatoes (2009), Plant Biotechnol. J., 7, 883-898.
[Abd-El-Karem 2011] Abd-El-Karem, Y.; Elbers, T.; Reichelt, R.; Steinbuechel, A. Heterologous expression of Anabaena sp. PCC7120 cyanophycin metabolism genes cphA1 and cphB1 in Sinorhizobium (Ensifer) meliloti 1021 (2011), Appl. Microbiol. Biotechnol., 89, 1177-1192.
[Kroll 2011] Kroll, J.; Klinter, S.; Steinbuechel, A. A novel plasmid addiction system for large-scale production of cyanophycin in Escherichia coli using mineral salts medium (2011), Appl. Microbiol. Biotechnol., 89, 593-604.
[Wiefel 2011] Wiefel, L.; Broeker, A.; Steinbuechel, A. Synthesis of a citrulline-rich cyanophycin by use of Pseudomonas putida ATCC 4359 (2011), Appl. Microbiol. Biotechnol., 90, 1755-1762.
[Meussen 2012] Meussen, B.J.; Weusthuis, R.A.; Sanders, J.P.; Graaff, L.H. Production of cyanophycin in Rhizopus oryzae through the expression of a cyanophycin synthetase encoding gene (2012), Appl. Microbiol. Biotechnol., 93, 1167-1174.
[Du 2013] Du, J.; Li, L.; Ding, X.; Hu, H.; Lu, Y.; Zhou, S. Isolation and characterization of a novel cyanophycin synthetase from a deep-sea sediment metagenomic library (2013), Appl. Microbiol. Biotechnol., 97, 8619-8628.
[Burnat 2014] Burnat, M.; Herrero, A.; Flores, E. Compartmentalized cyanophycin metabolism in the diazotrophic filaments of a heterocyst-forming cyanobacterium (2014), Proc. Natl. Acad. Sci. USA, 111, 3823-3828.
[Klemke 2016] Klemke, F.; Nuernberg, D.J.; Ziegler, K.; Beyer, G.; Kahmann, U.; Lockau, W.; Volkmer, T. CphA2 is a novel type of cyanophycin synthetase in N2-fixing cyanobacteria (2016), Microbiology, 162, 526-536 .
[Nausch 2016] Nausch, H.; Hausmann, T.; Ponndorf, D.; Huehns, M.; Hoedtke, S.; Wolf, P.; Zeyner, A.; Broer, I. Tobacco as platform for a commercial production of cyanophycin (2016), New Biotechnol., 33, 842-851 .